NDUFS2 (Homo sapiens): relations recorded in PhosphoSitePlus

NDUFS2 has its phosphorylation controlled by CDK1 [PMID 24746669].